Caption: In vivo carbon flux distribution in C. acetobutylicum ATCC 824 during exponential growth on 10 g liter−1 (A) and 20 g liter−1 (B) of xylose. The net flux values are expressed relative to the specific xylose uptake rate that is given above the uptake arrow. Arrows indicate the directions of the net fluxes, and their widths are scaled to the flux values. The 95% confidence intervals were less than 10% for all the fluxes.
Paper: Phosphoketolase Pathway for Xylose Catabolism in Clostridium acetobutylicum Revealed by 13C Metabolic Flux Analysis. Lixia Liu, et al. J Bacteriol. 2012 Oct;194(19):5413-5422. PMC3457242, F4
Pathway figure: In vivo carbon flux distribution in C
